DMC1
Type: protein
Organism: Homo sapiens
Identifier: Q14565
Protein name: Meiotic recombination protein DMC1 homolog

Targets:
- DMC1 up-regulates the activity of SYCP3 by binding; target in Synaptonemal_complex. PMID 10525529
- DMC1 up-regulates the activity of Synaptonemal_complex (complex) by binding. PMID 10525529